Drug: Tiratricol (USAN/INN)
KEGG drug D07214
Also called: Tiracana (TN); Emcitate (TN)

Properties:
  Formula: C14H9I3O4
  Exact mass: 621.7635
  Mol weight: 621.93

Efficacy:
  Replenisher (thyroid hormone)

Targets:
  NR1A (THR)

Pathways of the targets:
  Neuroactive ligand-receptor interaction (hsa04080)
  Thyroid hormone signaling pathway (hsa04919)

Class:
  Hormonal agent
  DG01953  Thyroid preparation
  DG01608  Thyroid hormone replenisher

Classification:
  Anatomical Therapeutic Chemical (ATC) classification > D DERMATOLOGICALS > D11 OTHER DERMATOLOGICAL PREPARATIONS > D11A OTHER DERMATOLOGICAL PREPARATIONS > D11AX Other dermatologicals > D11AX08 Tiratricol
  Anatomical Therapeutic Chemical (ATC) classification > H SYSTEMIC HORMONAL PREPARATIONS, EXCL. SEX HORMONES AND INSULINS > H03 THYROID THERAPY > H03A THYROID PREPARATIONS > H03AA Thyroid hormones > H03AA04 Tiratricol
  Drug groups > Hormonal agent > DG01953  Thyroid preparation > DG01608  Thyroid hormone replenisher
  Target-based classification of drugs > Nuclear receptors > Thyroid hormone like receptors > Thyroid hormone receptor (THR) > NR1A (THR)
  New drug approvals in Europe [br08329.html] > European public assessment reports (EPAR) authorised medicine
  New drug approvals in the USA, Europe and Japan [br08328.html] > Approval dates by FDA, EMA and PMDA

Comment:
  thyroid hormone analog
  Treatment of MCT8 deficiency (also known as Allan-Herndon-Dudley syndrome
  ATC code: D11AX08 H03AA04

Cross-references:
  CAS: 51-24-1
  PubChem: 51091552
  PDB-CCD: 4HY[PDBj]
  LigandBox: D07214
  NIKKAJI: J4.113K
